MNXR172239: non-specific serine/threonine protein kinase

Reaction: CASK CaM-kinase domain (MNXM1099714) + ATP (MNXM3) = phosporylated CASK CaM-kinase domain (MNXM1099716) + ADP (MNXM40333)
Not balanced or not checked.
Compounds:
- CASK CaM-kinase domain (MNXM1099714; sabiorkM:30166)
- ATP (MNXM3; chebi:30616), C10H12N5O13P3, charge -4, SMILES NC1=NC=NC2=C1N=CN2[C@@H]1O[C@H](COP(=O)([O-])OP(=O)([O-])OP(=O)([O-])[O-])[C@@H](O)[C@H]1O
- phosporylated CASK CaM-kinase domain (MNXM1099716; sabiorkM:30168)
- ADP (MNXM40333; chebi:456216), C10H12N5O10P2, charge -3, SMILES NC1=NC=NC2=C1N=CN2[C@@H]1O[C@H](COP(=O)([O-])OP(=O)([O-])[O-])[C@@H](O)[C@H]1O
EC numbers: 2.7.11.1 (non-specific serine/threonine protein kinase)

The same reaction in each source database:
- SABIO-RK 14352: ATP + CASK CaM-kinase domain = ADP + phosporylated CASK CaM-kinase domain
